# modE transcription regulation complex
Organism: Escherichia coli K-12
Complex Portal accession: CPX-2115
Also called: ModE-molybdate complex
Assembly: Homodimer

Transcriptional regulator involved in various aspects of molybdenum metabolism by both limiting molybdate uptake by repressing the molybdate transporter operon modABCD, and enhancing the transcription of molybdenum-dependent and of molybdenum cofactor biosynthesis enzymes. It is activated by the binding of 2 molecules of molybdate to the dimerization interface. Upon binding of molybdate, the conformation of the dimer changes probably enhancing the DNA affinity of the complex. It recognizes an 8-base inverted repeat 5'-TAACGTTA-3' flanked by two CAT boxes upstream of the modABCD operon. ModE also interacts with tungstate.

Properties: MW = 56.6 kD. The C-terminal molybdate-binding domain of modE consists of 60% beta-strands, which form two beta-barrels. Binding of molybdate at the dimer interface may cause a conformational switch promoting a change in shape and alterations to the surface of the proteins which may provide the signal for recruitment of other proteins and construction of the transcriptional machinery.

Gene Ontology: ModE complex (GO:1990198); sequence-specific DNA binding (GO:0043565); transcription regulatory region sequence-specific DNA binding (GO:0000976); DNA-binding transcription factor activity (GO:0003700); negative regulation of transcription, DNA-templated (GO:0045892); positive regulation of transcription, DNA-templated (GO:0045893)

Components:
1. molybdate (CHEBI:36264), 2 copies
2. modE (DNA-binding transcriptional dual regulator ModE, UniProt P0A9G8), 2 copies

PDB structures: 1b9m, 1h9r, 1o7l
Evidence: physical interaction evidence used in manual assertion (ECO:0000353); intact:EBI-8774406
References: PMID 9044285, PMID 11259434